Reaction: NADH + H(+) + 4-methylbenzaldehyde = 4-methylbenzyl alcohol + NAD(+)
Mass and charge balanced.
Compounds:
- NADH (MNXM10; chebi:57945), C21H27N7O14P2, charge -2, SMILES NC(=O)C1=CN([C@@H]2O[C@H](COP(=O)([O-])OP(=O)([O-])OC[C@H]3O[C@@H](N4C=NC5=C4N=CN=C5N)[C@H](O)[C@@H]3O)[C@@H](O)[C@H]2O)C=CC1
- H(+) (MNXM1; mnx:PROTON), H, charge 1, SMILES [H+]
- 4-methylbenzaldehyde (MNXM4077; chebi:28617), C8H8O, charge 0, SMILES CC1=CC=C(C=O)C=C1
- 4-methylbenzyl alcohol (MNXM3500; chebi:1895), C8H10O, charge 0, SMILES CC1=CC=C(CO)C=C1
- NAD(+) (MNXM8; chebi:57540), C21H26N7O14P2, charge -1, SMILES NC(=O)C1=CC=C[N+]([C@@H]2O[C@H](COP(=O)([O-])OP(=O)([O-])OC[C@H]3O[C@@H](N4C=NC5=C4N=CN=C5N)[C@H](O)[C@@H]3O)[C@@H](O)[C@H]2O)=C1

The same reaction in each source database:
- BiGG: H+ + Nicotinamide adenine dinucleotide - reduced + P-methylbenzaldehyde = Nicotinamide adenine dinucleotide + 4-methylbenzyl alcohol
- KEGG: 4-Methylbenzyl alcohol + NAD+ <=> p-Tolualdehyde + NADH + H+
- MetaCyc: 4-methylbenzyl alcohol + NAD+ => H+ + 4-methylbenzaldehyde + NADH
- SABIO-RK: NAD+ + alpha-Hydroxy-p-xylene = NADH + H+ + p-Tolualdehyde
- ModelSEED: NAD + 4-Tolylcarbinol = NADH + H+ + p-Tolualdehyde

Names: Benzyl alcohol dehydrogenase; 4-methylbenzyl alcohol:NAD+ oxidoreductase; 4-Methylbenzyl alcohol:NAD+ oxidoreductase; R05282; aldose reductase; aryl-alcohol dehydrogenase
EC numbers: 1.1.1.21 (aldose reductase); 1.1.1.90 (aryl-alcohol dehydrogenase)
Source identifiers: BiGG 4MBZALDH, KEGG R05282, MetaCyc RXN-8581, SABIO-RK 4891, ModelSEED rxn03594
MetaNetX MNXR95030
